Tec
Mus musculus, iPTMnet

Note: the organism is that of the substrates

Substrates (phosphorylation sites) (1):
- Tec (tec protein tyrosine kinase): Y518 (UniProt); PMID 17947660
